Lysine drain in Arabidopsis thaliana
Subsystem of OptFlux repository model AraGEM, a genome-scale metabolic model of Arabidopsis thaliana. It holds 1 reaction.

reaction | equation | compartment | EC | gene rule | PMID
Bc20 | L-Lysyl-tRNA(Lys)_c [cytosol] -> L-Lysine_biomass [biomass] + tRNA(Lys)_c [cytosol] | several | - | - | -